Lipoprotein biosynthesis (diacylglyceryl transfer) in Stenotrophomonas maltophilia (strain R551-3)

Class: Protein modification

Member: Phosphatidylglycerol--prolipoprotein diacylglyceryl transferase, gene lgt (Smal_0661), UniProt B4SK34, EC 2.5.1.145
  L-cysteinyl-[prolipoprotein] + a 1,2-diacyl-sn-glycero-3-phospho-(1'-sn-glycerol) = an S-1,2-diacyl-sn-glyceryl-L-cysteinyl-[prolipoprotein] + sn-glycerol 1-phosphate + H(+) [RHEA:56712]
  Location: Cell inner membrane; Multi-pass membrane protein
  Function: Catalyzes the transfer of the diacylglyceryl group from phosphatidylglycerol to the sulfhydryl group of the N-terminal cysteine of a prolipoprotein, the first step in the formation of mature lipoproteins.
  Evidence for the pathway: by sequence model
